testosterone glucuronate
Homo sapiens, Comparative Toxicogenomics Database, MeSH C015529

Interactions in context:
- UGT2B15 protein results in increased abundance of testosterone glucuronate (PMID 7835232)
